Operon: Biotin Biosynthesis (SMP0002144, PW002190)

Organism: Escherichia coli
Category: Protein Pathway / Gene Regulatory; Cellular Response

Summary:
The BioBFCD operon in E. coli contains four genes involved in the biosynthesis of biotin, a molecule important for various metabolic functions in the cell. The operon can be inactivated by the ginding of bifunctional protein BirA when it interacts with the biotin carboxyl carrier protein of acetyl-CoA carboxylase (AccB). This complex forms when AccB is in high concentrations, due to high levels of biotin already in the cell. The first gene in the operon, bioB, encodes biotin synthase, and enzyme that catalyzes conversion of dethiobiotin into biotin. The second gene, bioF, encodes 8-amino-7-oxononanoate synthase. This protein is an enzyme that condenses pimeloyl-[ACP] and L-alanine to form 8-amino-7-oxononanoate. This is later used in biotin biosynthesis. The third gene, bioC, encodes malonyl-[ACP] methyltransferase, a protein that methylates malonyl-thioester to its ester form as a part of biotin biosynthesis. The final gene, bioD, encodes dethiobiotin synthetase. This enzyme forms dethiobiotin, the direct precursor to biotin, by adding a carbon dioxide molecule into 7,8-diaminononanoate, which ends up forming a ring structure. Dethiobiotin is then acted upon by biotin synthase, forming biotin.

Reactions:
1. RNA polymerase sigma 70 (rpoC, rpoB, rpoA, rpoD) => RNA polymerase sigma 70 (rpoC, rpoB, rpoA, rpoD) (the change is not specified)
2. RNA polymerase sigma 70 (rpoC, rpoB, rpoA, rpoD) => Promoter + RNA polymerase sigma 70 (rpoC, rpoB, rpoA, rpoD)

Proteins:
DNA-directed RNA polymerase subunit beta (rpoB, P0A8V2); DNA-directed RNA polymerase subunit beta' (rpoC, P0A8T7); RNA polymerase, sigma 70 (sigma D) factor (rpoD, P00579); DNA-directed RNA polymerase subunit alpha (rpoA, P0A7Z4)

References:
PMID 17056747, PMID 2667763, PMID 8142361, PMID 17014080, PMID 3058702, PMID 9813126, PMID 16557306, PMID 9278503, PMID 16738553, PMID 8289297, PMID 3899863, PMID 3536662, PMID 8265357, PMID 2660106, PMID 2575489, PMID 1370469